Caption: Pentose phosphate pathway. In Wigglesworthia, the oxidative branch of the pentose phosphate pathway is missing and only the regenerative steps are present. Missing steps are shown in grey. The YbhE protein is thought to catalyze the conversion of d-glucono-1,5-lactone-6-phosphate to 6-phospho-d-gluconate (see the text for details).
Paper: Metabolic Interdependence of Obligate Intracellular Bacteria and Their Insect Hosts . Evelyn Zientz, et al. Microbiol Mol Biol Rev. 2004 Dec;68(4):745-770. PMC539007, FIG. 4
Pathway figure: Pentose phosphate pathway
